TRNA-queuosine biosynthesis in Escherichia coli (strain SE11)

Class: tRNA modification

Member: S-adenosylmethionine:tRNA ribosyltransferase-isomerase, gene queA (ECSE_0426), UniProt B6HZK5, EC 2.4.99.17
  7-aminomethyl-7-carbaguanosine(34) in tRNA + S-adenosyl-L-methionine = epoxyqueuosine(34) in tRNA + adenine + L-methionine + 2 H(+) [RHEA:32155]
  Location: Cytoplasm
  Function: Transfers and isomerizes the ribose moiety from AdoMet to the 7-aminomethyl group of 7-deazaguanine (preQ1-tRNA) to give epoxyqueuosine (oQ-tRNA).
  Evidence for the pathway: by sequence model
Member: NADPH-dependent 7-cyano-7-deazaguanine reductase, gene queF (ECSE_3054), UniProt B6I6J2, EC 1.7.1.13
  7-aminomethyl-7-carbaguanine + 2 NADP(+) = 7-cyano-7-carbaguanine + 2 NADPH + 3 H(+) [RHEA:13409]
  Location: Cytoplasm
  Function: Catalyzes the NADPH-dependent reduction of 7-cyano-7-deazaguanine (preQ0) to 7-aminomethyl-7-deazaguanine (preQ1).
  Evidence for the pathway: by sequence model
Member: Queuine tRNA-ribosyltransferase, gene tgt (ECSE_0427), UniProt B6HZK6, EC 2.4.2.29
  7-aminomethyl-7-carbaguanine + guanosine(34) in tRNA = 7-aminomethyl-7-carbaguanosine(34) in tRNA + guanine [RHEA:24104]
  Cofactors: Zn(2+)
  Evidence for the pathway: by sequence model
